MNXR181592: alcohol dehydrogenase [NAD(P)+]

Reaction: neoabietadienol (MNXM165011) + NADP(+) (MNXM5) = H(+) (MNXM1) + NADPH (MNXM738702) + Palustradienal (MNXM7620)
Mass and charge balanced.
Compounds:
- neoabietadienol (MNXM165011; metacycM:CPD-8709), C20H32O, charge 0, SMILES CC(C)=C1C=C2CCC3[C@](C)(CO)CCC[C@]3(C)[C@H]2CC1
- NADP(+) (MNXM5; chebi:58349), C21H25N7O17P3, charge -3, SMILES NC(=O)C1=CC=C[N+]([C@@H]2O[C@H](COP(=O)([O-])OP(=O)([O-])OC[C@H]3O[C@@H](N4C=NC5=C4N=CN=C5N)[C@H](OP(=O)([O-])[O-])[C@@H]3O)[C@@H](O)[C@H]2O)=C1
- H(+) (MNXM1; mnx:PROTON), H, charge 1, SMILES [H+]
- NADPH (MNXM738702; chebi:57783), C21H26N7O17P3, charge -4, SMILES NC(=O)C1=CN([C@@H]2O[C@H](COP(=O)([O-])OP(=O)([O-])OC[C@H]3O[C@@H](N4C=NC5=C4N=CN=C5N)[C@H](OP(=O)([O-])[O-])[C@@H]3O)[C@@H](O)[C@H]2O)C=CC1
- Palustradienal (MNXM7620; chebi:81595), C20H30O, charge 0, SMILES CC(C)C1=CC2=C(CC1)[C@@]1(C)CCC[C@@](C)(C=O)[C@@H]1CC2
EC numbers: 1.1.1.71 (alcohol dehydrogenase [NAD(P)(+)])

The same reaction in each source database:
- ModelSEED rxn36266 (alcohol dehydrogenase [NAD(P)+]; ALCOHOL-DEHYDROGENASE-NADP+-RXN.c.metaexp.CPD-8709_CPD-8716_NADP_NADPH; alcohol dehydrogenase [NAD(P)]; alcohol:NAD(P)+ oxidoreductase; aldehyde reductase (NADPH/NADH); retinal reductase): NADP + neoabietadienol = NADPH + H+ + Palustradienal
